A KEGG ortholog group

Reactions catalysed
- 1-Carboxybiuret + H2O <=> Urea-1,3-dicarboxylate + Ammonia (R12333)

Pathways
- Atrazine degradation (map00791)
- Metabolic pathways (map01100)
- Microbial metabolism in diverse environments (map01120)

Functional classification
- Enzymes > 3. Hydrolases > 3.5  Acting on carbon-nitrogen bonds, other than peptide bonds > 3.5.1  In linear amides > 3.5.1.131  this ortholog

The ortholog described above: 1-carboxybiuret hydrolase
KEGG ortholog K19837
Symbol: atzE
EC: 3.5.1.131

Cross-references
- COG: COG0154

References
- Martinez B et al. Complete nucleotide sequence and organization of the atrazine catabolic plasmid pADP-1 from Pseudomonas sp. strain ADP. J Bacteriol 183:5684-97 (2001) PMID:11544232
